EC 1.14.15.39: epi-isozizaene 5-monooxygenase

Other names: CYP170A1
Class: Oxidoreductases (EC 1.-.-.-) > Acting on paired donors, with incorporation or reduction of molecular oxygen. The oxygen incorporated need not be derived from O2 (EC 1.14.-.-) > With reduced iron-sulfur protein as one donor, and incorporation of one atom of oxygen (EC 1.14.15.-)
Reaction catalysed:
- (+)-epi-isozizaene + 4 reduced [2Fe-2S]-[ferredoxin] + 2 O2 + 4 H(+) = albaflavenone + 4 oxidized [2Fe-2S]-[ferredoxin] + 3 H2O
Rhea reactions: (+)-epi-isozizaene + 4 reduced [2Fe-2S]-[ferredoxin] + 2 O2 + 4 H(+) = albaflavenone + 4 oxidized [2Fe-2S]-[ferredoxin] + 3 H2O (RHEA:32439)
Comments:
- This enzyme, from the soil-dwelling bacterium Streptomyces coelicolor A3(2), catalyzes two sequential allylic oxidation reactions.
- The substrate epi-isozizaene, which is formed by the action of EC 4.2.3.37 is first oxidized to yield the epimeric intermediates (5R)-albaflavenol and (5S)-albaflavenol, which can be further oxidized to yield the sesquiterpenoid antibiotic albaflavenone.
- Formerly EC 1.14.13.106.
Cofactors recorded on its proteins: Mg(2+) (1), Ca(2+) (1), Mn(2+) (1), heme (1)

Swiss-Prot proteins (1 in 1 organisms):
- Streptomyces coelicolor (strain ATCC BAA-471 / A3(2) / M145): SCO5223 (Q9K498)
